# Protein Synthesis: Serine (SMP0119294, PW120517)

Organism: Homo sapiens
Category: Protein Pathway

## Summary
Protein synthesis is an essential life process that builds the important large amino acid macromolecules that function as enzymes, antibodies, and cellular structural components. Although synthesis begins with the transcription of DNA into RNA, this pathway depicts the reactions that occur during translation. Transcribed messenger RNA (mRNA), which contains the genetic code to direct protein synthesis, is transported out of the nucleus and becomes bound to ribosomes in the cytoplasm or endoplasmic reticulum. The amino acids required to assemble polypeptide chains are delivered to the ribosomes using transfer RNA (tRNA). Each tRNA molecule has both a binding site for a specific amino acid and a three-nucleotide sequence called the anticodon that forms three complementary base pairs with an mRNA codon. Charging or loading the appropriate amino acid onto its tRNA is carried out by an aminoacyl-tRNA synthetase (aaRS or ARS), also called tRNA-ligase. This enzyme catalyzes the esterification of an amino acid to one of all its compatible tRNAs to form an aminoacyl-tRNA. Each of the twenty amino acids has a corresponding aa-tRNA made by a specific aminoacyl-tRNA synthetase. Ribosomes match the anticodons of the charged tRNA molecules with successive codons of the mRNA. After a match is found, the ribosome transfers the amino acid from the matching tRNA onto the growing peptide chain via a reaction termed peptide condensation, and the tRNAs, no longer carrying amino acids, are released.

## Proteins
60S ribosomal protein L10 (RPL10, P27635); 60S ribosomal protein L10a (RPL10A, P62906); 60S ribosomal protein L11 (RPL11, P62913); 60S ribosomal protein L12 (RPL12, P30050); 60S ribosomal protein L13 (RPL13, P26373); 60S ribosomal protein L13a (RPL13A, P40429); 60S ribosomal protein L14 (RPL14, P50914); 60S ribosomal protein L15 (RPL15, P61313); 60S ribosomal protein L17 (RPL17, P18621); 60S ribosomal protein L18 (RPL18, Q07020); 60S ribosomal protein L18a (RPL18A, Q02543); 60S ribosomal protein L19 (RPL19, P84098); 60S ribosomal protein L21 (RPL21, P46778); 60S ribosomal protein L23 (RPL23, P62829); 60S ribosomal protein L23a (RPL23A, P62750); 60S ribosomal protein L24 (RPL24, P83731); 60S ribosomal protein L26 (RPL26, P61254); 60S ribosomal protein L27 (RPL27, P61353); 60S ribosomal protein L27a (RPL27A, P46776); 60S ribosomal protein L28 (RPL28, P46779); 60S ribosomal protein L3 (RPL3, P39023); 60S ribosomal protein L30 (RPL30, P62888); 60S ribosomal protein L31 (RPL31, P62899); 60S ribosomal protein L32 (RPL32, P62910); Serine--tRNA ligase, cytoplasmic (SARS1, P49591); 60S ribosomal protein L34 (RPL34, P49207); 60S ribosomal protein L35 (RPL35, P42766); 60S ribosomal protein L41 (RPL41, P62945); 60S ribosomal protein L5 (RPL5, P46777); 60S ribosomal protein L6 (RPL6, Q02878); 60S ribosomal protein L35a (RPL35A, P18077); 60S ribosomal protein L36 (RPL36, Q9Y3U8); 60S ribosomal protein L36a (RPL36A, P83881); 60S ribosomal protein L37 (RPL37, P61927); 60S ribosomal protein L37a (RPL37A, P61513); 60S ribosomal protein L38 (RPL38, P63173); 60S ribosomal protein L39 (RPL39, P62891); 60S ribosomal protein L4 (RPL4, P36578); Ubiquitin-60S ribosomal protein L40 (UBA52, P62987); 60S ribosomal protein L7 (RPL7, P18124); 60S ribosomal protein L7a (RPL7A, P62424); 60S ribosomal protein L8 (RPL8, P62917); 60S ribosomal protein L9 (RPL9, P32969); 60S acidic ribosomal protein P0 (RPLP0, P05388); 60S acidic ribosomal protein P1 (RPLP1, P05386); 60S acidic ribosomal protein P2 (RPLP2, P05387); 40S ribosomal protein S13 (RPS13, P62277); 40S ribosomal protein S12 (RPS12, P25398); 40S ribosomal protein S11 (RPS11, P62280); 40S ribosomal protein S10 (RPS10, P46783); 40S ribosomal protein S30 (FAU, P62861); 40S ribosomal protein S16 (RPS16, P62249); 40S ribosomal protein S15a (RPS15A, P62244); 40S ribosomal protein S15 (RPS15, P62841); 40S ribosomal protein S14 (RPS14, P62263); 40S ribosomal protein S23 (RPS23, P62266); 40S ribosomal protein S27 (RPS27, P42677); 40S ribosomal protein S21 (RPS21, P63220); 40S ribosomal protein S20 (RPS20, P60866); 40S ribosomal protein S2 (RPS2, P15880); 40S ribosomal protein S19 (RPS19, P39019); 40S ribosomal protein S18 (RPS18, P62269); 40S ribosomal protein S17 (RPS17, P08708); 40S ribosomal protein S26 (RPS26, P62854); 40S ribosomal protein S25 (RPS25, P62851); 40S ribosomal protein S24 (RPS24, P62847); 40S ribosomal protein S6 (RPS6, P62753); 40S ribosomal protein S5 (RPS5, P46782); Receptor of activated protein C kinase 1 (RACK1, P63244); 40S ribosomal protein S4, X isoform (RPS4X, P62701); 40S ribosomal protein S3a (RPS3A, P61247); 40S ribosomal protein S3 (RPS3, P23396); 40S ribosomal protein S29 (RPS29, P62273); 40S ribosomal protein S28 (RPS28, P62857); 60S ribosomal protein L29 (RPL29, P47914); 60S ribosomal protein L22 (RPL22, P35268); 40S ribosomal protein S8 (RPS8, P62241); 40S ribosomal protein S7 (RPS7, P62081); 40S ribosomal protein SA (RPSA, P08865); 40S ribosomal protein S9 (RPS9, P46781)

## Metabolites
Adenosine monophosphate; Adenosine triphosphate; L-Serine; Pyrophosphate

## Reactions and transport
1. Adenosine triphosphate + L-Serine + L-Seryl-tRNA => Adenosine monophosphate + L-Seryl-tRNA(Ser) + Pyrophosphate; enzyme: Serine--tRNA ligase, cytoplasmic (SARS1); EC 6.1.1.11; in Cytoplasm
2. Large 60S Ribosomal Subunit (Homo sapiens)_Small 40S Ribosomal Subunit (Homo sapiens)_mRNA (RPL28, RPL23, RPL37A, RPL10, RPLP2, RPL27, RPL30, RPL13, RPL36A, RPL17, RPLP0, RPL11, RPL29, RPL6, RPL23A, RPL12, RPL4, RPL41, RPL8, RPL19, RPL14, RPL35A, RPL10A, RPL13A, RPL38, RPL5, RPL7, RPL15, RPL3, RPLP1, RPL31, RPL34, RPL26, RPL18, RPL37, RPL9, RPL18A, RPL22, RPL36, RPL24, UBA52, RPL35, RPL32, RPL21, RPL7A, RPL27A, RPL39, RACK1, RPS6, RPS8, RPS20, RPS27, FAU, RPS11, RPS23, RPS29, RPS15A, RPS17, RPS26, RPS3, RPS14, RPS12, RPS19, RPSA, RPS24, RPS4X, RPS7, RPS16, RPS28, RPS15, RPS9, RPS10, RPS21, RPS13, RPS3A, RPS18, RPS5, RPS2, RPS25) + L-Seryl-tRNA(Ser) => L-Seryl-tRNA(Ser)_Large 60S Ribosomal Subunit (Homo sapiens)_Small 40S Ribosomal Subunit (Homo sapiens)_mRNA (RPL28, RPL23, RPL37A, RPL10, RPLP2, RPL27, RPL30, RPL13, RPL36A, RPL17, RPLP0, RPL11, RPL29, RPL6, RPL23A, RPL12, RPL4, RPL41, RPL8, RPL19, RPL14, RPL35A, RPL10A, RPL13A, RPL38, RPL5, RPL7, RPL15, RPL3, RPLP1, RPL31, RPL34, RPL26, RPL18, RPL37, RPL9, RPL18A, RPL22, RPL36, RPL24, UBA52, RPL35, RPL32, RPL21, RPL7A, RPL27A, RPL39, RACK1, RPS6, RPS8, RPS20, RPS27, FAU, RPS11, RPS23, RPS29, RPS15A, RPS17, RPS26, RPS3, RPS14, RPS12, RPS19, RPSA, RPS24, RPS4X, RPS7, RPS16, RPS28, RPS15, RPS9, RPS10, RPS21, RPS13, RPS3A, RPS18, RPS5, RPS2, RPS25); in Cytoplasm

## Linked pathways
Glycine and Serine Metabolism (SMP0000004) via L-Serine

## References
PMID 9431993, PMID 12962325, PMID 8706699, PMID 14702039, PMID 16710414